Organism: Homo sapiens
Source: PhosphoSitePlus regulatory sites

Modified sites with a known effect (3):
- T149 phosphorylation: GNMNNVVtRRFSKAD | domain Ubiquitin_3 | function: molecular association, regulation; ubiquitination; intracellular localization | protein binding: SART3 (disrupted) | note: inhibits deubiquitination of PRP31 | PMID 31330151
- T219 phosphorylation: EQKNEDGtWPRGPST | domain Ubiquitin_3 | function: molecular association, regulation; ubiquitination; intracellular localization | protein binding: SART3 (disrupted) | note: inhibits deubiquitination of PRP31 | PMID 31330151
- S229 phosphorylation: RGPSTPKsPGASNFS | process: cell cycle regulation | note: did not reduce the number of CENP-A-positive micronuclei;   promotes genome instability | PMID 29429988

Protein: USP15 (ubiquitin specific peptidase 15)
Protein type: DEUBIQUITINASE; EC 3.4.19.12; Protease; Ubiquitin conjugating system; Ubiquitin-specific protease
UniProt: Q9Y4E8
